L-phenylalanine biosynthesis in Mycobacterium leprae (strain Br4923)

Class: Amino-acid biosynthesis

Sub-pathway: phenylpyruvate from prephenate
Step 1 of 1: Prephenate dehydratase, gene pheA (MLBr00078), UniProt B8ZTU2, EC 4.2.1.51
  prephenate + H(+) = 3-phenylpyruvate + CO2 + H2O [RHEA:21648]
